treprostinil
Homo sapiens, Comparative Toxicogenomics Database, MeSH C427248

Treprostinil results in increased expression of protein:
- ID1 (PMID 20522807)

Effects on cell and tissue processes:
- 2-(3,4-dimethoxybenzyl)-7-(1-(1-hydroxyethyl)-4-phenylbutyl)-5-methylimidazo(5,1-f)(1,2,4)triazin-4 (3H)-one promotes the reaction [treprostinil results in decreased cell population proliferation], in Pulmonary Artery, Myocytes, Smooth Muscle, Cells, Cultured (PMID 24899690)
- treprostinil promotes the reaction [2-(3,4-dimethoxybenzyl)-7-(1-(1-hydroxyethyl)-4-phenylbutyl)-5-methylimidazo(5,1-f)(1,2,4)triazin-4 (3H)-one results in decreased cell population proliferation], in Pulmonary Artery, Myocytes, Smooth Muscle, Cells, Cultured (PMID 24899690)
- treprostinil results in decreased cell population proliferation, in Pulmonary Artery, Myocytes, Smooth Muscle, Cells, Cultured (PMID 24899690)
